# 3-ketoacyl-CoA thiolase, mitochondrial (3-ketoacyl-CoA thiolase, fadI, UniProt Q1R971)

Organism: Escherichia coli UTI89
EC: 2.3.1.16
Copies in the complex: 4

## Function
Catalyzes the final step of fatty acid oxidation in which acetyl-CoA is released and the CoA ester of a fatty acid two carbons shorter is formed.

## Reactions catalysed
Tetradecanoyl-CoA  + Acetyl-CoA <=> 3-Oxohexadecanoyl-CoA + Coenzyme A
Lauroyl-CoA + Acetyl-CoA => 3-Oxotetradecanoyl-CoA + Coenzyme A
Decanoyl-CoA + Acetyl-CoA => 3-Oxododecanoyl-CoA + Coenzyme A
Octanoyl-CoA + Acetyl-CoA <=> 3-Oxodecanoyl-CoA + Coenzyme A
Acetyl-CoA + Hexanoyl-CoA <=> 3-Oxooctanoyl-CoA + Coenzyme A
Acetyl-CoA + Butyryl-CoA => 3-Oxohexanoyl-CoA + Coenzyme A